Stress_granules
Type: phenotype
Organism: Homo sapiens
Identifier: SIGNOR-PH124

Targets:
Stress_granules (phenotype) up-regulates Immune_response (phenotype) (indirect). PMID 27920254
Stress_granules (phenotype) down-regulates Apoptosis (phenotype) (indirect). PMID 27920254
Stress_granules (phenotype) down-regulates Protein_synthesis (phenotype) (indirect). PMID 27920254